Reaction: diphosphate (MNXM11) + ditrans,polycis-nonaprenyl diphosphate (MNXM1371157) = ditrans,polycis-octaprenyl diphosphate (MNXM1371161) + isopentenyl diphosphate (MNXM83)
Mass and charge balanced.
Compounds:
- diphosphate (MNXM11; chebi:33019), HO7P2, charge -3, SMILES [H]OP(=O)([O-])OP(=O)([O-])[O-]
- ditrans,polycis-nonaprenyl diphosphate (MNXM1371157; chebi:81089), C45H76O7P2, charge 0, SMILES CC(C)=CCC/C(C)=C/CC/C(C)=C/CC/C(C)=C\CC/C(C)=C\CC/C(C)=C\CC/C(C)=C\CC/C(C)=C\CC/C(C)=C\COP(=O)(O)OP(=O)(O)O
- ditrans,polycis-octaprenyl diphosphate (MNXM1371161; chebi:81088), C40H68O7P2, charge 0, SMILES CC(C)=CCC/C(C)=C/CC/C(C)=C/CC/C(C)=C\CC/C(C)=C\CC/C(C)=C\CC/C(C)=C\CC/C(C)=C\COP(=O)(O)OP(=O)(O)O
- isopentenyl diphosphate (MNXM83; chebi:128769), C5H9O7P2, charge -3, SMILES C=C(C)CCOP(=O)([O-])OP(=O)([O-])[O-]

The same reaction in each source database:
- KEGG: di-trans,poly-cis-Octaprenyl diphosphate + Isopentenyl diphosphate <=> di-trans,poly-cis-Nonaprenyl diphosphate + Diphosphate

Names: ditrans,pentacis-octaprenyl-diphosphate:isopentenyl-diphosphate octaprenylcistransferase
EC numbers: 2.5.1.-
Source identifiers: KEGG R08752
MetaNetX MNXR196176
